pexmetinib
Type: synthetic organic

Targets:
ABL proto-oncogene 1, non-receptor tyrosine kinase [ABL1] (inhibitor, inhibition; pIC50 8.4; human; PMID 27287719)
ABL proto-oncogene 2, non-receptor tyrosine kinase [ABL2] (inhibitor, inhibition; pIC50 8.0; human; PMID 27287719)
fibroblast growth factor receptor 1 [FGFR1] (inhibitor, inhibition; pIC50 7.6; human; PMID 27287719)
fms related receptor tyrosine kinase 1 [FLT1] (inhibitor, inhibition; pIC50 7.3; human; PMID 27287719)
fms related receptor tyrosine kinase 4 [FLT4] (inhibitor, inhibition; pIC50 7.4; human; PMID 27287719)
FYN proto-oncogene, Src family tyrosine kinase [FYN] (inhibitor, inhibition; pIC50 7.4; human; PMID 27287719)
HCK proto-oncogene, Src family tyrosine kinase [HCK] (inhibitor, inhibition; pIC50 7.6; human; PMID 27287719)
LYN proto-oncogene, Src family tyrosine kinase [LYN] (inhibitor, inhibition; pIC50 7.6; human; PMID 27287719)
misshapen like kinase 1 [MINK1] (inhibitor, inhibition; pIC50 7.6; human; PMID 27287719)
mitogen-activated protein kinase 11 [MAPK11] (inhibitor, inhibition; pIC50 7.6; human; PMID 27287719)
mitogen-activated protein kinase 14 [MAPK14] (inhibitor, inhibition; pIC50 7.5; human; PMID 27287719)
TEK receptor tyrosine kinase [TEK] (inhibitor, inhibition; pIC50 9.0; human; PMID 27287719)